A lipid-related gene of Arabidopsis thaliana (LIPID MAPS Proteome Database).

GO function: phosphatidylinositol binding (IEA)
Domains: Phox homologous domain

Name of this entry: AT2G25350, Phox (PX) domain-containing protein (Arabidopsis thaliana).